MNXR201426: reaction in the MetaNetX namespace

Reaction: N-octadecanoylsphing-4-enine + cholesteryl 3-beta-D-glucoside = beta-D-glucosyl-(1<->1)-N-octadecanoylsphing-4-enine + cholesterol
Mass and charge balanced.
Compounds:
- N-octadecanoylsphing-4-enine (MNXM1369605; chebi:72961), C36H71NO3, charge 0, SMILES CCCCCCCCCCCCC/C=C/[C@@H](O)[C@H](CO)NC(=O)CCCCCCCCCCCCCCCCC
- cholesteryl 3-beta-D-glucoside (MNXM735338; chebi:17495), C33H56O6, charge 0, SMILES CC(C)CCC[C@@H](C)[C@H]1CC[C@H]2[C@@H]3CC=C4C[C@@H](O[C@@H]5O[C@H](CO)[C@@H](O)[C@H](O)[C@H]5O)CC[C@]4(C)[C@H]3CC[C@]12C
- beta-D-glucosyl-(1<->1)-N-octadecanoylsphing-4-enine (MNXM55042; chebi:84719), C42H81NO8, charge 0, SMILES CCCCCCCCCCCCC/C=C/[C@@H](O)[C@H](CO[C@@H]1O[C@H](CO)[C@@H](O)[C@H](O)[C@H]1O)NC(=O)CCCCCCCCCCCCCCCCC
- cholesterol (MNXM726122; chebi:16113), C27H46O, charge 0, SMILES CC(C)CCC[C@@H](C)[C@H]1CC[C@H]2[C@@H]3CC=C4C[C@@H](O)CC[C@]4(C)[C@H]3CC[C@]12C

The same reaction in each source database:
- Rhea 70311: beta-D-glucosyl-(1<->1)-N-octadecanoylsphing-4-enine + cholesterol = cholesteryl 3-beta-D-glucoside + N-octadecanoylsphing-4-enine
